Non-alcoholic fatty liver disease
KEGG disease H01333
Category: Digestive system disease

It has been reported that those patients with non-alcoholic fatty liver disease (NAFLD) are probably more common in those individuals with metabolic syndrome, which includes obesity and type 2 diabetes mellitus. The spectrum of NAFLD ranges from simple steatosis to steatohepatitis with hepatic inflammation and fibrosis, known as nonalcoholic steatohepatitis (NASH). Of those with NASH, approximately 20% will go on to develop cirrhosis and hepatocellular carcinoma.

[Drugs]
- Resmetirom

[Disease pathway maps]
- Non-alcoholic fatty liver disease (hsa04932)

[Classification]
- Human diseases in ICD-11 classification > 13 Diseases of the digestive system > Diseases of liver > DB92  Non-alcoholic fatty liver disease

[Cross-references]
- ICD-11: DB92
- OMIM: 613282

[References]
- Valenti L et al. Homozygosity for the patatin-like phospholipase-3/adiponutrin I148M polymorphism influences liver fibrosis in patients with nonalcoholic fatty liver disease. Hepatology 51:1209-17 (2010) doi:10.1002/hep.23622
- Rotman Y et al. The association of genetic variability in patatin-like phospholipase domain-containing protein 3 (PNPLA3) with histological severity of nonalcoholic fatty liver disease. Hepatology 52:894-903 (2010) doi:10.1002/hep.23759
- Speliotes EK et al. PNPLA3 variants specifically confer increased risk for histologic nonalcoholic fatty liver disease but not metabolic disease. Hepatology 52:904-12 (2010) doi:10.1002/hep.23768
